Progesterone-induced neuroprotective signaling
Progesterone Receptors: Form and Function in Brain. Roberta Diaz Brinton, et al. Front Neuroendocrinol. ;29(2):313-339. PMC2398769, F4

Model of progesterone-induced neuroprotective signaling. Progestogen prevents synaptic dysfunction associated with aging and neurodegeneration through (1) ligand activation of a progesterone receptor, (2) which initiates second messenger signaling cascades (3) to promote neuronal survival. These signaling cascades converge on mitochondrial function to protect against against toxic insults and include the passive prevention signaling pathway and the active protection signaling pathway. In the passive prevention signaling pathway, both ERK/CREB/Bcl-2 and Akt pathways are simultaneously activated, which (4) enhances mitochondrial function and enables neurons to better withstand neurodegenerative insults. The active protection pathway acts to block Aβ-induced JNK activation and mitochondrial dysfunction.
